Fuom (MGI:MGI:1916314)
GO-CAM causal activity model. Organism: Mus musculus.

Annotated activities:
- Fuom has fucose binding [sequence alignment: PMID 12738765]
- Fuom acts causally upstream of or within female mating behavior [mutant phenotype: PMID 20609214]
- Fuom acts causally upstream of or within negative regulation of neuron differentiation (occurs in hypothalamus) [mutant phenotype: PMID 20609214]